Organism: Homo sapiens
Source: PhosphoSitePlus regulatory sites

Modified sites with a known effect (1):
- T31 phosphorylation: PSCQRRHtLPASEFR | function: molecular association, regulation | protein binding: 14-3-3 zeta (induced) | PMID 28387381

Protein: AANAT (aralkylamine N-acetyltransferase)
Protein type: ACETYLTRANSFERASE; Acetyltransferase; Amino Acid Metabolism - tryptophan; EC 2.3.1.87
UniProt: Q16613
